D-galacturonate reductase
KEGG ortholog K18106
Symbol: GAAA
EC: 1.1.1.-

Reactions catalysed
L-Galactonate + NADP+ <=> D-Galacturonate + NADPH + H+ (R07676)
L-Galactonate + NAD+ <=> D-Galacturonate + NADH + H+ (R10565)

Pathways
Pentose and glucuronate interconversions (map00040)
Metabolic pathways (map01100)
Microbial metabolism in diverse environments (map01120)

Modules
Galacturonate degradation, fungi, galacturonate => glycerol (M00630)

Cross-references
COG: COG0673

References
Martens-Uzunova ES and Schaap PJ. An evolutionary conserved d-galacturonic acid metabolic pathway operates across filamentous fungi capable of pectin degradation. Fungal Genet Biol 45:1449-57 (2008) doi:10.1016/j.fgb.2008.08.002
